Relations between molecules in a Homo sapiens pathway from PathBank.
These relations were computed from reaction records, so a cited paper may support only one of the underlying steps.

- COQ5 catalyses a step that precedes the step catalysed by COQ7 [PMID 8621692, 9083049, 10501970, 16624818, 23354120, 24270420 and 7 more].
- COQ6 catalyses a step that precedes the step catalysed by COQ5.
- COQ7 catalyses a step that precedes the step catalysed by COQ3 [PMID 1965190, 7380842, 10501970, 10777520, 11051212].
- 2-hexaprenyl-6-methoxyphenol is consumed under control of COQ6.
- S-adenosyl-L-methionine is consumed under control of COQ3 [PMID 1965190, 7380842, 10777520, 11051212]; COQ5.
- all-trans-hexaprenyl diphosphate is consumed under control of COQ2.
- Each of 3-hexaprenyl-4,5-dihydroxybenzoic acid, 3-demethylubiquinone-6 is consumed under control of COQ3.
- 2-hexaprenyl-6-methoxy-1,4-benzoquinone is consumed under control of COQ5.
- 2-hexaprenyl-6-methoxy-3-methyl-1,4-benzoquinone is consumed under control of COQ7.
- 4-hydroxybenzoic acid is consumed under control of COQ2 [PMID 15153069].
- 2-hexaprenyl-6-methoxyphenol is used to produce 2-hexaprenyl-6-methoxy-1,4-benzoquinone.
- S-adenosyl-L-methionine is used to produce S-adenosyl-L-homocysteine [PMID 1528988, 1594447, 1847521, 1965190, 2001229, 2403362 and 29 more]; 2-hexaprenyl-6-methoxy-3-methyl-1,4-benzoquinone, 3-hexaprenyl-4-hydroxy-5-methoxybenzoic acid, ubiquinone-6.
- 3-hexaprenyl-4-hydroxy-5-methoxybenzoic acid is used to produce 2-hexaprenyl-6-methoxyphenol.
- Each of all-trans-hexaprenyl diphosphate, 4-hydroxybenzoic acid is used to produce 3-hexaprenyl-4-hydroxybenzoic acid.
- 3-hexaprenyl-4,5-dihydroxybenzoic acid is used to produce 3-hexaprenyl-4-hydroxy-5-methoxybenzoic acid, S-adenosyl-L-homocysteine.
- 2-hexaprenyl-6-methoxy-1,4-benzoquinone is used to produce 2-hexaprenyl-6-methoxy-3-methyl-1,4-benzoquinone, S-adenosyl-L-homocysteine.
- 2-hexaprenyl-6-methoxy-3-methyl-1,4-benzoquinone is used to produce 3-demethylubiquinone-6.
- 3-demethylubiquinone-6 is used to produce S-adenosyl-L-homocysteine, ubiquinone-6.
- 3-hexaprenyl-4-hydroxybenzoic acid is used to produce 3-hexaprenyl-4,5-dihydroxybenzoic acid.
- COQ2 controls production of 3-hexaprenyl-4-hydroxybenzoic acid.
- COQ3 controls production of S-adenosyl-L-homocysteine [PMID 1965190, 7380842, 10777520, 11051212]; 3-hexaprenyl-4-hydroxy-5-methoxybenzoic acid, ubiquinone-6.
- COQ5 controls production of 2-hexaprenyl-6-methoxy-3-methyl-1,4-benzoquinone, S-adenosyl-L-homocysteine.
- COQ6 controls production of 2-hexaprenyl-6-methoxy-1,4-benzoquinone.
- COQ7 controls production of 3-demethylubiquinone-6.
- S-adenosyl-L-methionine reacts with 2-hexaprenyl-6-methoxy-1,4-benzoquinone, 3-demethylubiquinone-6, 3-hexaprenyl-4,5-dihydroxybenzoic acid.
- all-trans-hexaprenyl diphosphate reacts with 4-hydroxybenzoic acid.

Genes (5): COQ2, COQ3, COQ5, COQ6, COQ7
Small molecules (12): 2-hexaprenyl-6-methoxy-1,4-benzoquinone; 2-hexaprenyl-6-methoxy-3-methyl-1,4-benzoquinone; 2-hexaprenyl-6-methoxyphenol; 3-demethylubiquinone-6; 3-hexaprenyl-4,5-dihydroxybenzoic acid; 3-hexaprenyl-4-hydroxy-5-methoxybenzoic acid; 3-hexaprenyl-4-hydroxybenzoic acid; 4-hydroxybenzoic acid; S-adenosyl-L-homocysteine; S-adenosyl-L-methionine; all-trans-hexaprenyl diphosphate; ubiquinone-6

Pathway: Ubiquinone Biosynthesis